One subsystem of Curated model of A. baumannii AYE (BioModels MODEL2406250007), a genome-scale metabolic model of Acinetobacter baumannii AYE: 3 reactions.

1. L-glutamine transport via diffusion
   L-Glutamine [extracellular space] → L-Glutamine [cytosol]

2. L-glutamine transport via ABC system, EC 3.6.3.21
   ATP [cytosol] + L-Glutamine [extracellular space] + H2O [cytosol] → ADP [cytosol] + L-Glutamine [cytosol] + H+ [cytosol] + Phosphate [cytosol]

3. L glutamine reversible transport via proton symport
   L-Glutamine [extracellular space] + H+ [extracellular space] → L-Glutamine [cytosol] + H+ [cytosol]

Subsystem: GLN transport